Type: protein
Organism: Homo sapiens

Targets:
[this protein] destabilizes hsa-miR-200a-3p (microRNA) by post transcriptional regulation. PMID 24627491
[this protein] destabilizes hsa-mir-200b-3p (microRNA) by post transcriptional regulation. PMID 24627491
[this protein] destabilizes mir-205 (non-coding RNA) by post transcriptional regulation. PMID 24627491
[this protein] increases the expression of VIM by transcriptional regulation. PMID 34638469
[this protein] represses the expression of CDH1 by transcriptional regulation. PMID 15311212
[this protein] represses the expression of EPCAM by transcriptional regulation (indirect). PMID 23667256
[this protein] represses the expression of FBP1 by transcriptional regulation. PMID 30616754
[this protein] represses the expression of GRHL2 by transcriptional regulation (indirect). PMID 23814079

Regulator: ZEB1
Identifier: P37275
Protein name: Zinc finger E-box-binding homeobox 1